MNXR129761: diamine oxidase

Reaction: 1,4-Bis(3-aminopropyl)-piperazine (MNXM165431) + O2 (MNXM735438) + H2O (WATER) = 1-(3-Aminopropyl)-4-(3-aminopropanal)-piperazine (MNXM165448) + NH4(+) (MNXM729302) + H2O2 (MNXM732620)
Not balanced or not checked.
Compounds:
- 1,4-Bis(3-aminopropyl)-piperazine (MNXM165431; sabiorkM:25404), C10H24N4, charge 0, SMILES NCCCN1CCN(CCCN)CC1
- O2 (MNXM735438; chebi:15379), O2, charge 0, SMILES O=O
- H2O (WATER; mnx:WATER), H2O, charge 0, SMILES [H]O[H]
- 1-(3-Aminopropyl)-4-(3-aminopropanal)-piperazine (MNXM165448; sabiorkM:25403)
- NH4(+) (MNXM729302; chebi:28938), H4N, charge 1, SMILES [H][N+]([H])([H])[H]
- H2O2 (MNXM732620; chebi:16240), H2O2, charge 0, SMILES [H]OO[H]
EC numbers: 1.4.3.22 (diamine oxidase)

The same reaction in each source database:
- SABIO-RK 10486: H2O + O2 + 1,4-Bis(3-aminopropyl)-piperazine = NH3 + H2O2 + 1-(3-Aminopropyl)-4-(3-aminopropanal)-piperazine
